Protein: Mlxipl (MLX interacting protein-like)
Species: Mus musculus
Database: PhosphoSitePlus regulatory sites
Protein type: Transcription factor
UniProt: Q99MZ3

Modified sites with a known effect (4):
- S514 phosphorylation: SPGGQKAsPPTLASA | process: transcription, induced | note: S514 phosphorylation could enhance ChREBP O-GlcNAcylation | PMID 28450420
- T517 O-GlcNAc: GQKASPPtLASATAS | process: transcription, induced | note: S514 phosphorylation could enhance ChREBP O-GlcNAcylation | PMID 28450420
- K672 acetylation: THISAEQkRRFNIKL | domain HLH | function: molecular association, regulation | process: transcription, induced | other binding: DNA (induced) | PMID 25761756
- S839 O-GlcNAc: RQLSTSTsILTDPSL | function: molecular association, regulation; intracellular localization; protein conformation | process: transcription, induced | other binding: DNA (induced) | note: assist translocation of ChREBP from nucleus to cytoplasm | PMID 28450420
